Organism: Mus musculus
Source: CORUM 5.0

Subunits:
- Ppargc1a
- Rara

Complex: Ppargc1a-Rara complex